Overview diagram of Hedgehog pathway, Notch pathway and TGFB pathway
Wnt signaling pathways in biology and disease: mechanisms and therapeutic advances. Chen Xue, et al. Signal Transduct Target Ther. 2025;10(NA). PMC11968978, F3

Overview diagram of Hedgehog pathway, Notch pathway and TGF-β pathway. Hh Hedgehog, SHH Sonic Hedgehog, IHH Indian Hedgehog, DHH Desert Hedgehog, PTC Patched, SMO Smoothened, Cos2 Costal 2, Fu fused, Ci/Gli Cubitus interruptus/Gli, JAG Jagged, DLL Delta-like, NICD Notch intracellular domain, NECD Notch extracellular domain, EGF epidermal growth factor, LNR LIN12-Notch repeat, TGF-β transforming growth factor-β, SARA Smad anchor for receptor activation. Image created with BioRender (https://biorender.com/)

Candidate Homo sapiens genes, from OCR of the figure and alias matching: SHH, IHH, DHH, SUFU, SMO, DLL4, DLL1, DLL3, JAG2, JAG1, HES1, HES5, HEY1, HEYL, SMAD2, SMAD3, SMAD4
